Candidate Homo sapiens genes, from OCR of the figure and alias matching: G6PD, PFKFB3, FASN

Caption: Metabolic reprogramming in rheumatoid arthritis T cells. In contrast to healthy CD4 T cells, rheumatoid arthritis T cells fail to upregulate glycolytic activity due to the insufficient induction of 6-phosphofructo-2-kinase/fructose-2,6-bisphosphatase 3 (PFKFB3), a key regulatory enzyme in the glycolytic pathway. Deficient activity of PFKFB3 shunts glucose towards the pentose phosphate pathway and increases intracellular NADPH levels, hence unbalancing the cell’s redox status. 6PGDH, 6-phosphogluconate dehydrogenase; F-1,6-P, fructose-1,6-bisphosphatase; F-2,6-P, fructose-2,6-bisphosphatase; F-6-P, fructose-6-phosphate; FASN, fatty acid synthase; G-6-P, glucose-6-phosphate; G6PD, glucose-6-phosphate dehydrogenase; GSH, glutathione; GSSG, glutathione disulfide; NADPH, nicotinamide adenine dinucleotide phosphate; PFK, 6-phosphofructo-2-kinase; R-5-P, ribose 5-phosphate; TCA, tricarboxylic acid.
Paper: T-cell metabolism in autoimmune disease. Zhen Yang, et al. Arthritis Res Ther. 2015;17(1):29. PMC4324046, F2
Pathway figure: Metabolic reprogramming in rheumatoid arthritis T cells
